Pathway figure: The signaling pathway regulating RAB26-induced SRC degradation (a) Under normal physiological conditions, RAB26 interacts with ATG16L1, resulting in the induction of autophagy, which targets phosphorylated SRC for degradation
Paper: RAB26-dependent autophagy protects adherens junctional integrity in acute lung injury. Weijie Dong, et al. Autophagy. 2018;14(10):1677-1692. PMC6135632, F10
Text mining of the figure suggests these Homo sapiens genes: RAB26, ATG16L1, CDH5, SRC

Caption: The signaling pathway regulating RAB26-induced SRC degradation (a) Under normal physiological conditions, RAB26 interacts with ATG16L1, resulting in the induction of autophagy, which targets phosphorylated SRC for degradation. Basal levels of CDH5 are expressed in HPMECs to retain the endothelial barrier. (b) Under endotoxin stimulation, the inhibition of RAB26 activity results in autophagy inhibition, and phosphorylated SRC accumulates in the cytoplasm. The interaction between phosphorylated SRC and CDH5 phosphorylated at p-Tyr685 and p-Tyr731 promotes CDH5 internalization, thus reducing AJ formation and endothelial barrier integrity.
